Activation of Cyp2E1
Key event 1391, AOP-Wiki

Level of organisation: Molecular
Upstream events: Acetylcholinesterase (AchE) Inhibition
Downstream events: Increase, Oxidative Stress; Hepatocytotoxicity
Taxa (evidence): rodents (high), Homo sapiens (high)
Life stages: All life stages (high)
Sex: Mixed (high)

Part of:
- Cyp2E1 Activation Leading to Liver Cancer (AOP 220, as molecular initiating event)
- Inhibition of AChE and activation of CYP2E1 leading to sensory axonal peripheral neuropathy and mortality (AOP 450, as key event)

How it works:
Cyp2E1 is a membrane-bound monooxygenase that is primarily located in zone 3 hepatocytes (Ingelman-Sundberg, et al. 1988, Tsutsumi, et al. 1989). Although it is also expressed in other tissues (http://www.genecards.org/cgi-bin/carddisp.pl?gene=CYP2E1), the body of literature on CYP2E1 is focussed on measurement in liver. CYP2E1 is primarily located in the endoplasmic reticulum, but can also be present in the mitochondria. It is a phase I metabolism enzyme that catalyzes the oxidation of low molecular weight substrates. Unlike most cytochrome P450 enzymes, Cyp2E1 is constitutively expressed (i.e., its expression is not transcriptionally controlled by substrate-bound nuclear receptors). Alternatively, exposure to a substrate increases its activity through post-translational stabilization of the molecule. Thus, the presence of substrate significantly increases the half-life of the Cyp2E1 enzyme thereby allowing it to be active for a longer period of time (Gonzalez 2007, Song, et al. 1989). The sustained activation of Cyp2E1 due to the presence of the chemical substrate is required for this MIE to produce downstream adverse effects.
Cyp2E1 is also regulated by the ubiquitin-proteasome pathway and the involvement of hsp-based chaperone (Morishima et al. 2005); however, this mechanism of regulation is not discussed further herein.

How it is measured or detected:
- Mixed function oxidase catalytic activity. These assays have been thoroughly reviewed by Cederbaum (2014). The paper describes preparation of microsomes from both liver homogenates and cell cultures for testing Cyp2E1 activity. Briefly, the ratio of 6-hydroxychlorzoxazone/chlorzoxazone can be used to estimate levels of CYP2E1 in humans (Girre, et al. 1994). In addition, the oxidation of para-nitrophenol (PNP) to para nitrocatechol is an efficient and relatively specific assay to determine catalytic activity dependent on CYP2E1 [e.g., (Koop 1986, Koop, et al. 1989, Reinke and Moyer 1985)]. Other assays are described within the review article by Cederbaum.
- Western blot or Immunohistochemistry. Following chemical treatment, Cyp2E1 protein levels should increase if it is involved in the metabolism of that substrate. Western blot (of protein extracted from liver or cultured cells) or immunohistochemistry (of fixed liver or cultured cells) using anti-Cyp2E1 antibodies is the most straightforward approach for directly measuring increased levels of Cyp2E1.
- HepG2 cells. A compound’s Cyp2E1-dependence can be determined by comparing toxic effects in HepG2 versus HepG2-E47 cells. HepG2 cells are immortalized human hepatoma cells that do not express Cyp2E1; whereas, HepG2-E47 cells over-express Cyp2E1 (by recombinant retroviral infection). Chemicals that are metabolically activated by Cyp2E1 will cause cytotoxicity and oxidative stress in the E47 cells only. Toxicity can be blocked by treatment with antioxidants or Cyp2E1 inhibitors. Toxicity is exacerbated when glutathione is depleted (Wu and Cederbaum 2005) (e.g., ethanol (Cederbaum, et al. 2001, Chen and Cederbaum 1998, Chen, et al. 1998, Dai, et al. 1993).
- Measurement of chemical oxidation by Cyp2E1 in liver microsomes; described in the methodology review by Cederbaum (Cederbaum 2014). Reactions use specific probes to confirm that the compound undergoes oxidation, and that this oxidation reaction is catalyzed by Cyp2E1. See also: (Koop 1986, Koop, et al. 1989, Reinke and Moyer 1985).
- Cyp2E1 knock-out mouse. Chemical exposures in knockout mice are conducted and the production of the anticipated metabolites is measured. Lack of metabolite production indicates that Cyp2E1 is required for the chemical’s metabolism. Effects in knock-out mice are always measured in reference to wild-type (control) mice, which allows investigators to attribute the altered phenotype to the gene that has been knocked-out. Studies in Cyp2E1 knockout mice indicate the following chemicals interact with it: carbon tetrachloride (Wong, et al. 1998), acetone (Bondoc, et al. 1999), benzene (Powley and Carlson 2001), thioacetamide (Chilakapati, et al. 2007), trichloroethylene (Kim and Ghanayem 2006), acrylonitrile (El Hadri, et al. 2005), urethane (Hoffler, et al. 2003, Hoffler and Ghanayem 2005), acetaminophen (Lee, et al. 1996, Zaher, et al. 1998), and ethanol (Bardag-Gorce, et al. 2000).
- Humanized Cyp2E1 mice. Two transgenic mice with human Cyp2E1 have been created. The first mouse reproduces and develops normally, and demonstrates Cyp2E1-dependent toxicity (Morgan, et al. 2002). However, these mice express human and endogenous Cyp2E1, which is not ideal. A true ‘humanized’ Cyp2E1 transgenic mouse was produced by the Gonzalez lab in which the endogenous Cyp2E1 gene was replaced with the human Cyp2E1 gene (Cheung, et al. 2005, Cheung and Gonzalez 2008). Studies in these mice are conducted in order to provide evidence that the Cyp2E1-dependent effects observed in experimental animals will also occur in humans.
- 2-Piperidone. 2-Piperidone is a newly proposed biomarker of Cyp2E1 activity that is detected in urine (Cheng, et al. 2013).

Taxonomic applicability:
Taxonomic applicability: The Cyp2E1 gene is present across a variety of taxa including humans and primates, mice and rats. AceView (http://www.ncbi.nlm.nih.gov/IEB/Research/Acembly/index.html) indicates high levels of Cyp2E1 expression from RNA-seq experiments in liver across primate species. Cype2E1 is also present in frogs (Fort, et al. 2003, Saito, et al. 1997) and fish (Howarth, et al. 2011).
Life stages: Studies are primarily on adult liver tissues.
Sex applicability: Cyp2E1 is expressed in both males and females.

References:
Bardag-Gorce, F., Yuan, Q.X., Li, J., French, B.A., Fang, C., Ingelman-Sundberg, M., French, S.W., 2000. The effect of ethanol-induced cytochrome p4502E1 on the inhibition of proteasome activity by alcohol. Biochem. Biophys. Res. Commun. 279, 23-29.
Bondoc, F.Y., Bao, Z., Hu, W.Y., Gonzalez, F.J., Wang, Y., Yang, C.S., Hong, J.Y., 1999. Acetone catabolism by cytochrome P450 2E1: studies with CYP2E1-null mice. Biochem. Pharmacol. 58, 461-463.
Cederbaum, A.I., 2014. Methodology to assay CYP2E1 mixed function oxidase catalytic activity and its induction. Redox Biol. 2C, 1048-1054.
Cheng, J., Chen, C., Kristopher, K.W., Manna, S.K., Scerba, M., Friedman, F.K., Luecke, H., Idle, J.R., Gonzalez, F.J., 2013. Identification of 2-piperidone as a biomarker of CYP2E1 activity through metabolomic phenotyping. Toxicol. Sci. 135, 37-47.
Cheung, C., Gonzalez, F.J., 2008. Humanized mouse lines and their application for prediction of human drug metabolism and toxicological risk assessment. J. Pharmacol. Exp. Ther. 327, 288-299.
Chilakapati, J., Korrapati, M.C., Shankar, K., Hill, R.A., Warbritton, A., Latendresse, J.R., Mehendale, H.M., 2007. Role of CYP2E1 and saturation kinetics in the bioactivation of thioacetamide: Effects of diet restriction and phenobarbital. Toxicol. Appl. Pharmacol. 219, 72-84.
El Hadri, L., Chanas, B., Ghanayem, B.I., 2005. Comparative metabolism of methacrylonitrile and acrylonitrile to cyanide using cytochrome P4502E1 and microsomal epoxide hydrolase-null mice. Toxicol. Appl. Pharmacol. 205, 116-125.
Fort, D.J., McLaughlin, D.W., Rogers, R.L., Buzzard, B.O., 2003. Evaluation of the developmental toxicities of ethanol, acetaldehyde, and thioacetamide using FETAX. Drug Chem. Toxicol. 26, 23-34.
Girre, C., Lucas, D., Hispard, E., Menez, C., Dally, S., Menez, J.F., 1994. Assessment of cytochrome P4502E1 induction in alcoholic patients by chlorzoxazone pharmacokinetics. Biochem. Pharmacol. 47, 1503-1508.
Gonzalez, F.J., 2007. The 2006 Bernard B. Brodie Award Lecture. Cyp2e1. Drug metabolism and disposition: the biological fate of chemicals 35, 1-8.
Hoffler, U., El-Masri, H.A., Ghanayem, B.I., 2003. Cytochrome P450 2E1 (CYP2E1) is the principal enzyme responsible for urethane metabolism: comparative studies using CYP2E1-null and wild-type mice. J. Pharmacol. Exp. Ther. 305, 557-564.
Hoffler, U., Ghanayem, B.I., 2005. Increased bioaccumulation of urethane in CYP2E1-/- versus CYP2E1+/+ mice. Drug Metab. Dispos. 33, 1144-1150.
Howarth, D.L., Passeri, M., Sadler, K.C., 2011. Drinks Like a Fish: Using Zebrafish to Understand Alcoholic Liver Disease. Alcohol. Clin. Exp. Res. 35, 826-829.
Ingelman-Sundberg, M., Johansson, I., Penttila, K.E., Glaumann, H., Lindros, K.O., 1988. Centrilobular expression of ethanol-inducible cytochrome P-450 (IIE1) in rat liver. Biochem. Biophys. Res. Commun. 157, 55-60.
Kim, D., Ghanayem, B.I., 2006. Comparative metabolism and disposition of trichloroethylene in Cyp2e1-/-and wild-type mice. Drug Metab. Dispos. 34, 2020-2027.
Koop, D.R., 1986. Hydroxylation of p-nitrophenol by rabbit ethanol-inducible cytochrome P-450 isozyme 3a. Mol. Pharmacol. 29, 399-404.
Koop, D.R., Laethem, C.L., Tierney, D.J., 1989. The utility of p-nitrophenol hydroxylation in P450IIE1 analysis. Drug Metab. Rev. 20, 541-551.
Lee, S.S., Buters, J.T., Pineau, T., Fernandez-Salguero, P., Gonzalez, F.J., 1996. Role of CYP2E1 in the hepatotoxicity of acetaminophen. J. Biol. Chem. 271, 12063-12067.
Lieber, C.S., 1997. Cytochrome P-4502E1: its physiological and pathological role. Physiol. Rev. 77, 517-544.
Morishima, Y., Peng, H-M., Lin, H-L., Hollenberg, P.F., Sunahara, R., K., Osawa, Y., Pratt, W.B. Regulation of Cytochrome P450 2E1 by Heat Shock Protein 90-Dependent Stabilization and CHIP-Dependent Proteasomal Degradation. 2005. Biochemistry. 44, 49, 16333-16340.
Morgan, K., French, S.W., Morgan, T.R., 2002. Production of a cytochrome P450 2E1 transgenic mouse and initial evaluation of alcoholic liver damage. Hepatology 36, 122-134.
Powley, M.W., Carlson, G.P., 2001. Hepatic and pulmonary microsomal benzene metabolism in CYP2E1 knockout mice. Toxicology 169, 187-194.
Reinke, L.A., Moyer, M.J., 1985. p-Nitrophenol hydroxylation. A microsomal oxidation which is highly inducible by ethanol. Drug Metab. Dispos. 13, 548-552.
Saito, H., Ohi, H., Sugata, E., Murayama, N., Fujita, Y., Higuchi, S., 1997. Purification and characterization of a cytochrome P450 from liver microsomes of Xenopus laevis. Arch. Biochem. Biophys. 345, 56-64.
Song, B.J., Veech, R.L., Park, S.S., Gelboin, H.V., Gonzalez, F.J., 1989. Induction of rat hepatic N-nitrosodimethylamine demethylase by acetone is due to protein stabilization. J. Biol. Chem. 264, 3568-3572.
Tanaka, E., Terada, M., Misawa, S., 2000. Cytochrome P450 2E1: its clinical and toxicological role. J. Clin. Pharm. Ther. 25, 165-175.
Tsutsumi, M., Lasker, J.M., Shimizu, M., Rosman, A.S., Lieber, C.S., 1989. The intralobular distribution of ethanol-inducible P450IIE1 in rat and human liver. Hepatology 10, 437-446.
Wu, D., Cederbaum, A.I., 2005. Oxidative stress mediated toxicity exerted by ethanol-inducible CYP2E1. Toxicol. Appl. Pharmacol. 207, 70-76.
Zaher, H., Buters, J.T., Ward, J.M., Bruno, M.K., Lucas, A.M., Stern, S.T., Cohen, S.D., Gonzalez, F.J., 1998. Protection against acetaminophen toxicity in CYP1A2 and CYP2E1 double-null mice. Toxicol. Appl. Pharmacol. 152, 193-199.